Regulator: PKI-402
Type: chemical
Organism: Homo sapiens
Identifier: CID:44187953

Targets:
- PKI-402 (chemical) down-regulates PI3K (complex) by chemical inhibition. Other
- PKI-402 (chemical) down-regulates PIK3CA by chemical inhibition. Other
- PKI-402 (chemical) down-regulates PIK3CB by chemical inhibition. Other
- PKI-402 (chemical) down-regulates PIK3CD by chemical inhibition. Other
- PKI-402 (chemical) down-regulates PIK3CG by chemical inhibition. Other